Organism: Arabidopsis thaliana
Source: PlantRegMap (part 8 of 8)

- rps18 (ATCG00650), ribosomal protein S18: ChIP-seq (seedling)
- psbN (ATCG00700), photosystem II protein N: ChIP-seq (seedling)
- petB (ATCG00720), cytochrome b6: ChIP-seq (seedling)
- rpl22 (ATCG00810), ribosomal protein L22: ChIP-seq (seedling)
- ndhD (ATCG01050), NADH dehydrogenase subunit 4: ChIP-seq (seedling)
- psaC (ATCG01060), photosystem I subunit VII: ChIP-seq (seedling)
- ccb206 (ATMG00110): ChIP-seq (seedling)
- ccmFN1 (ATMG00830), cytochrome c biogenesis FN1: ChIP-seq (seedling)
- AT5G37620, Cysteine/Histidine-rich C1 domain family protein: ChIP-seq (seedling), FunTFBS, motif
- AUR2 (AT2G25880), ataurora2: ChIP-seq (seedling), FunTFBS, motif, motif_CE
- AT2G25890, Oleosin family protein: ChIP-seq (seedling), FunTFBS, motif, motif_CE
- MSL9 (AT5G19520), mechanosensitive channel of small conductance-like 9: ChIP-seq (seedling), FunTFBS, motif, motif_CE
- AT3G27950, GDSL-like Lipase/Acylhydrolase superfamily protein: ChIP-seq (seedling), FunTFBS, motif, motif_CE, motif_DGF (root non hair)
- AT3G60897: ChIP-seq (seedling), FunTFBS, motif, motif_CE, motif_DGF (root non hair)
- AT1G19000, Homeodomain-like superfamily protein: ChIP-seq (seedling), FunTFBS, motif, motif_CE, motif_DGF (seed coat)
- AT1G19110, inter-alpha-trypsin inhibitor heavy chain-like protein: ChIP-seq (seedling), FunTFBS, motif, motif_CE, motif_DGF (seed coat)
- SAT32 (AT1G27760), interferon-related developmental regulator family protein / IFRD protein family: ChIP-seq (seedling), FunTFBS, motif, motif_CE, motif_DGF (seed coat)
- AT1G71350, eukaryotic translation initiation factor SUI1 family protein: ChIP-seq (seedling), FunTFBS, motif, motif_CE, motif_DGF (seed coat)
- PID (AT2G34650), Protein kinase superfamily protein: ChIP-seq (seedling), FunTFBS, motif, motif_CE, motif_DGF (seed coat)
- AT2G36895, D-tagatose-1,6-bisphosphate aldolase subunit: ChIP-seq (seedling), FunTFBS, motif, motif_CE, motif_DGF (seed coat)
- AT2G38740, Haloacid dehalogenase-like hydrolase (HAD) superfamily protein: ChIP-seq (seedling), FunTFBS, motif, motif_CE, motif_DGF (seed coat)
- BUG22 (AT3G12300), cilia/flagella-associated protein: ChIP-seq (seedling), FunTFBS, motif, motif_CE, motif_DGF (seed coat)
- AT3G12320, uncharacterized protein: ChIP-seq (seedling), FunTFBS, motif, motif_CE, motif_DGF (seed coat)
- AT3G53380, Concanavalin A-like lectin protein kinase family protein: ChIP-seq (seedling), FunTFBS, motif, motif_CE, motif_DGF (seed coat)
- SHD (AT4G24190), Chaperone protein htpG family protein: ChIP-seq (seedling), FunTFBS, motif, motif_CE, motif_DGF (seed coat)
- GH9A3 (AT4G24260), glycosyl hydrolase 9A3: ChIP-seq (seedling), FunTFBS, motif, motif_CE, motif_DGF (seed coat)
- AT4G25690, stress response NST1-like protein: ChIP-seq (seedling), FunTFBS, motif, motif_CE, motif_DGF (seed coat)
- AT4G25692: ChIP-seq (seedling), FunTFBS, motif, motif_CE, motif_DGF (seed coat)
- CAP1 (AT4G34490), cyclase associated protein 1: ChIP-seq (seedling), FunTFBS, motif, motif_CE, motif_DGF (seed coat)
- P58IPK (AT5G03160), DnaJ P58IPK-like protein: ChIP-seq (seedling), FunTFBS, motif, motif_CE, motif_DGF (seed coat)
- NF-YA1 (AT5G12840), nuclear factor Y, subunit A1: ChIP-seq (seedling), FunTFBS, motif, motif_CE, motif_DGF (seed coat)
- AT5G38520, alpha/beta-Hydrolases superfamily protein: ChIP-seq (seedling), FunTFBS, motif, motif_CE, motif_DGF (seed coat)
- AT5G47900, heparan-alpha-glucosaminide N-acetyltransferase-like protein (DUF1624): ChIP-seq (seedling), FunTFBS, motif, motif_CE, motif_DGF (seed coat)
- AT5G67140, F-box/RNI-like superfamily protein: ChIP-seq (seedling), FunTFBS, motif, motif_CE, motif_DGF (seed coat)
- GolS3 (AT1G09350), galactinol synthase 3: ChIP-seq (seedling), FunTFBS, motif, motif_CE, motif_DGF (seedling)
- ILP1 (AT1G17210), IAP-like protein 1: ChIP-seq (seedling), FunTFBS, motif, motif_CE, motif_DGF (seedling)
- AT1G18740, ROH1, putative (DUF793): ChIP-seq (seedling), FunTFBS, motif, motif_CE, motif_DGF (seedling)
- AT1G19210, Integrase-type DNA-binding superfamily protein: ChIP-seq (seedling), FunTFBS, motif, motif_CE, motif_DGF (seedling)
- OPCL1 (AT1G20510), OPC-8:0 CoA ligase1: ChIP-seq (seedling), FunTFBS, motif, motif_CE, motif_DGF (seedling)
- AT1G20515, ncRNA: ChIP-seq (seedling), FunTFBS, motif, motif_CE, motif_DGF (seedling)
- UGT85A2 (AT1G22360), UDP-glucosyl transferase 85A2: ChIP-seq (seedling), FunTFBS, motif, motif_CE, motif_DGF (seedling)
- AT1G51400, Photosystem II 5 kD protein: ChIP-seq (seedling), FunTFBS, motif, motif_CE, motif_DGF (seedling)
- MSL3 (AT1G58200), MSCS-like 3: ChIP-seq (seedling), FunTFBS, motif, motif_CE, motif_DGF (seedling)
- AT1G75490, Integrase-type DNA-binding superfamily protein: ChIP-seq (seedling), FunTFBS, motif, motif_CE, motif_DGF (seedling)
- AT1G78560, Sodium Bile acid symporter family: ChIP-seq (seedling), FunTFBS, motif, motif_CE, motif_DGF (seedling)
- AT1G78990, HXXXD-type acyl-transferase family protein: ChIP-seq (seedling), FunTFBS, motif, motif_CE, motif_DGF (seedling)
- PSBR (AT1G79040), photosystem II subunit R: ChIP-seq (seedling), FunTFBS, motif, motif_CE, motif_DGF (seedling)
- SUR1 (AT2G20610), Tyrosine transaminase family protein: ChIP-seq (seedling), FunTFBS, motif, motif_CE, motif_DGF (seedling)
- AT2G38025, Cysteine proteinases superfamily protein: ChIP-seq (seedling), FunTFBS, motif, motif_CE, motif_DGF (seedling)
- CAC3 (AT2G38040), acetyl Co-enzyme a carboxylase carboxyltransferase alpha subunit: ChIP-seq (seedling), FunTFBS, motif, motif_CE, motif_DGF (seedling)
- BTS (AT3G18290), zinc finger protein-like protein: ChIP-seq (seedling), FunTFBS, motif, motif_CE, motif_DGF (seedling)
- AT3G26750, HECT-like ubiquitin-conjugating enzyme (E2)-binding protein: ChIP-seq (seedling), FunTFBS, motif, motif_CE, motif_DGF (seedling)
- TES (AT3G43210), ATP binding microtubule motor family protein: ChIP-seq (seedling), FunTFBS, motif, motif_CE, motif_DGF (seedling)
- ACYB-2 (AT4G25570), Cytochrome b561/ferric reductase transmembrane protein family: ChIP-seq (seedling), FunTFBS, motif, motif_CE, motif_DGF (seedling)
- AT4G28330, pyrroline-5-carboxylate reductase: ChIP-seq (seedling), FunTFBS, motif, motif_CE, motif_DGF (seedling)
- ROPGEF1 (AT4G38430), rho guanyl-nucleotide exchange factor 1: ChIP-seq (seedling), FunTFBS, motif, motif_CE, motif_DGF (seedling)
- HY5 (AT5G11260), Basic-leucine zipper (bZIP) transcription factor family protein: ChIP-seq (seedling), FunTFBS, motif, motif_CE, motif_DGF (seedling)
- AT5G16800, Acyl-CoA N-acyltransferases (NAT) superfamily protein: ChIP-seq (seedling), FunTFBS, motif, motif_CE, motif_DGF (seedling)
- AT5G20190, Tetratricopeptide repeat (TPR)-like superfamily protein: ChIP-seq (seedling), FunTFBS, motif, motif_CE, motif_DGF (seedling)
- AT5G37350, Serine/threonine-protein kinase Rio1: ChIP-seq (seedling), FunTFBS, motif, motif_CE, motif_DGF (seedling)
- AT5G39570, uncharacterized protein: ChIP-seq (seedling), FunTFBS, motif, motif_CE, motif_DGF (seedling)
- AT5G55830, Concanavalin A-like lectin protein kinase family protein: ChIP-seq (seedling), FunTFBS, motif, motif_CE, motif_DGF (seedling)
- AT5G64430, Octicosapeptide/Phox/Bem1p family protein: ChIP-seq (seedling), FunTFBS, motif, motif_CE, motif_DGF (seedling)
- CPA (AT3G05520), Subunits of heterodimeric actin filament capping protein Capz superfamily: ChIP-seq (seedling), FunTFBS, motif, motif_DGF (seed coat)
- AT5G02860, Pentatricopeptide repeat (PPR) superfamily protein: ChIP-seq (seedling), FunTFBS, motif, motif_DGF (seed coat)
- AT2G22900, Galactosyl transferase GMA12/MNN10 family protein: ChIP-seq (seedling), FunTFBS, motif, motif_DGF (seedling)
- AT2G38465, uncharacterized protein: ChIP-seq (seedling), FunTFBS, motif, motif_DGF (seedling)
- AT1G25375, Metallo-hydrolase/oxidoreductase superfamily protein: ChIP-seq (seedling), motif
- AT1G71530, Protein kinase superfamily protein: ChIP-seq (seedling), motif
- PTAC17 (AT1G80480), plastid transcriptionally active 17: ChIP-seq (seedling), motif
- AT2G19660, Cysteine/Histidine-rich C1 domain family protein: ChIP-seq (seedling), motif
- AT2G35170, Histone H3 K4-specific methyltransferase SET7/9 family protein: ChIP-seq (seedling), motif
- LBD41 (AT3G02550), LOB domain-containing protein 41: ChIP-seq (seedling), motif
- AT3G11450, DnaJ and Myb-like DNA-binding domain-containing protein: ChIP-seq (seedling), motif
- AT3G14330, Tetratricopeptide repeat (TPR)-like superfamily protein: ChIP-seq (seedling), motif
- AT3G14340, uncharacterized protein: ChIP-seq (seedling), motif
- FdC1 (AT4G14890), 2Fe-2S ferredoxin-like superfamily protein: ChIP-seq (seedling), motif
- AT4G16195, Plant self-incompatibility protein S1 family: ChIP-seq (seedling), motif
- AT5G01200, Duplicated homeodomain-like superfamily protein: ChIP-seq (seedling), motif
- MOS11 (AT5G02770), Protein MODIFIER OF SNC1 11: ChIP-seq (seedling), motif
- AT5G40860, uncharacterized protein: ChIP-seq (seedling), motif
- AT5G48240, Rrp15p protein: ChIP-seq (seedling), motif
- AT1G02813, pectinesterase (Protein of unknown function, DUF538): ChIP-seq (seedling), motif, motif_CE
- PUB18 (AT1G10560), plant U-box 18: ChIP-seq (seedling), motif, motif_CE
- OVA9 (AT1G25350), glutamine-tRNA ligase, putative / glutaminyl-tRNA synthetase, putative / GlnRS: ChIP-seq (seedling), motif, motif_CE
- AT1G55365, uncharacterized protein: ChIP-seq (seedling), motif, motif_CE
- NDF5 (AT1G55370), NDH-dependent cyclic electron flow 5: ChIP-seq (seedling), motif, motif_CE
- AT1G57540, 40S ribosomal protein: ChIP-seq (seedling), motif, motif_CE
- AT1G63340, Flavin-containing monooxygenase family protein: ChIP-seq (seedling), motif, motif_CE
- LQY1 (AT1G75690), DnaJ/Hsp40 cysteine-rich domain superfamily protein: ChIP-seq (seedling), motif, motif_CE
- AT1G76570, Chlorophyll A-B binding family protein: ChIP-seq (seedling), motif, motif_CE
- AT2G30150, UDP-Glycosyltransferase superfamily protein: ChIP-seq (seedling), motif, motif_CE
- AT2G38000, chaperone protein dnaJ-like protein: ChIP-seq (seedling), motif, motif_CE
- AT2G41451, glycosyltransferase-like protein: ChIP-seq (seedling), motif, motif_CE
- AT3G17365, S-adenosyl-L-methionine-dependent methyltransferases superfamily protein: ChIP-seq (seedling), motif, motif_CE
- SIB1 (AT3G56710), sigma factor binding protein 1: ChIP-seq (seedling), motif, motif_CE
- PSRP5 (AT3G56910), plastid-specific 50S ribosomal protein 5: ChIP-seq (seedling), motif, motif_CE
- AT3G56920, DHHC-type zinc finger family protein: ChIP-seq (seedling), motif, motif_CE
- UNE11 (AT4G00080), Plant invertase/pectin methylesterase inhibitor superfamily protein: ChIP-seq (seedling), motif, motif_CE
- PRL (AT4G02060), Minichromosome maintenance (MCM2/3/5) family protein: ChIP-seq (seedling), motif, motif_CE
- HSD5 (AT4G10020), hydroxysteroid dehydrogenase 5: ChIP-seq (seedling), motif, motif_CE
- PMSR4 (AT4G25130), peptide met sulfoxide reductase 4: ChIP-seq (seedling), motif, motif_CE
- OLEO1 (AT4G25140), oleosin 1: ChIP-seq (seedling), motif, motif_CE
- AT4G30780, ATP-dependent DNA helicase: ChIP-seq (seedling), motif, motif_CE
- AT4G33540, metallo-beta-lactamase family protein: ChIP-seq (seedling), motif, motif_CE
- AT4G36700, RmlC-like cupins superfamily protein: ChIP-seq (seedling), motif, motif_CE
- AT5G09655, tRNA-Val: ChIP-seq (seedling), motif, motif_CE
- NACA3 (AT5G13850), nascent polypeptide-associated complex subunit alpha-like protein 3: ChIP-seq (seedling), motif, motif_CE
- AT5G17460, glutamyl-tRNA (Gln) amidotransferase subunit C: ChIP-seq (seedling), motif, motif_CE
- AT5G40250, RING/U-box superfamily protein: ChIP-seq (seedling), motif, motif_CE
- AT5G50100, Putative thiol-disulfide oxidoreductase DCC: ChIP-seq (seedling), motif, motif_CE
- TPPJ (AT5G65140), Haloacid dehalogenase-like hydrolase (HAD) superfamily protein: ChIP-seq (seedling), motif, motif_CE
- NAC014 (AT1G33060), NAC 014: ChIP-seq (seedling), motif, motif_CE, motif_DGF (root non hair)
- ENODL8 (AT1G64640), early nodulin-like protein 8: ChIP-seq (seedling), motif, motif_CE, motif_DGF (root non hair)
- MUR3 (AT2G20370), Exostosin family protein: ChIP-seq (seedling), motif, motif_CE, motif_DGF (root non hair)
- SDH2-1 (AT3G27380), succinate dehydrogenase 2-1: ChIP-seq (seedling), motif, motif_CE, motif_DGF (root non hair)
- AT3G53830, Regulator of chromosome condensation (RCC1) family protein: ChIP-seq (seedling), motif, motif_CE, motif_DGF (root non hair)
- ABCI20 (AT5G02270), non-intrinsic ABC protein 9: ChIP-seq (seedling), motif, motif_CE, motif_DGF (root non hair)
- AT5G24070, Peroxidase superfamily protein: ChIP-seq (seedling), motif, motif_CE, motif_DGF (root non hair)
- CHIL (AT5G05270), Chalcone-flavanone isomerase family protein: ChIP-seq (seedling), motif, motif_CE, motif_DGF (root)
- MEE4 (AT1G04630), GRIM-19 protein: ChIP-seq (seedling), motif, motif_CE, motif_DGF (seed coat)
- EMB1687 (AT1G04635), ribonuclease P family protein / Rpp14 family protein: ChIP-seq (seedling), motif, motif_CE, motif_DGF (seed coat)
- ORA59 (AT1G06160), octadecanoid-responsive AP2/ERF 59: ChIP-seq (seedling), motif, motif_CE, motif_DGF (seed coat)
- DSI-1VOC (AT1G07645), dessication-induced 1VOC superfamily protein: ChIP-seq (seedling), motif, motif_CE, motif_DGF (seed coat)
- AT1G07660, Histone superfamily protein: ChIP-seq (seedling), motif, motif_CE, motif_DGF (seed coat)
- AT1G08170, Histone superfamily protein: ChIP-seq (seedling), motif, motif_CE, motif_DGF (seed coat)
- FD1 (AT1G10960), ferredoxin 1: ChIP-seq (seedling), motif, motif_CE, motif_DGF (seed coat)
- AT1G27330, Ribosome associated membrane protein RAMP4: ChIP-seq (seedling), motif, motif_CE, motif_DGF (seed coat)
- MSRB1 (AT1G53670), methionine sulfoxide reductase B 1: ChIP-seq (seedling), motif, motif_CE, motif_DGF (seed coat)
- AT1G62870, uncharacterized protein: ChIP-seq (seedling), motif, motif_CE, motif_DGF (seed coat)
- POD1 (AT1G67960), POLLEN DEFECTIVE IN GUIDANCE-like protein: ChIP-seq (seedling), motif, motif_CE, motif_DGF (seed coat)
- NAC032 (AT1G77450), NAC domain containing protein 32: ChIP-seq (seedling), motif, motif_CE, motif_DGF (seed coat)
- RAD23B (AT1G79650), Rad23 UV excision repair protein family: ChIP-seq (seedling), motif, motif_CE, motif_DGF (seed coat)
- scpl10 (AT2G23000), serine carboxypeptidase-like 10: ChIP-seq (seedling), motif, motif_CE, motif_DGF (seed coat)
- HSFA2 (AT2G26150), heat shock transcription factor A2: ChIP-seq (seedling), motif, motif_CE, motif_DGF (seed coat)
- SBE2.1 (AT2G36390), starch branching enzyme 2.1: ChIP-seq (seedling), motif, motif_CE, motif_DGF (seed coat)
- AT2G37650, GRAS family transcription factor: ChIP-seq (seedling), motif, motif_CE, motif_DGF (seed coat)
- AT2G41150, plant/protein: ChIP-seq (seedling), motif, motif_CE, motif_DGF (seed coat)
- RS31a (AT2G46610), RNA-binding (RRM/RBD/RNP motifs) family protein: ChIP-seq (seedling), motif, motif_CE, motif_DGF (seed coat)
- MIR408 (AT2G47015), ncRNA: ChIP-seq (seedling), motif, motif_CE, motif_DGF (seed coat)
- AT2G47790, Transducin/WD40 repeat-like superfamily protein: ChIP-seq (seedling), motif, motif_CE, motif_DGF (seed coat)
- PTF1 (AT3G02150), plastid transcription factor 1: ChIP-seq (seedling), motif, motif_CE, motif_DGF (seed coat)
- MCM8 (AT3G09660), minichromosome maintenance 8: ChIP-seq (seedling), motif, motif_CE, motif_DGF (seed coat)
- AT3G09670, Tudor/PWWP/MBT superfamily protein: ChIP-seq (seedling), motif, motif_CE, motif_DGF (seed coat)
- AT3G13740, Ribonuclease III family protein: ChIP-seq (seedling), motif, motif_CE, motif_DGF (seed coat)
- PDX1.2 (AT3G16050), pyridoxine biosynthesis 1.2: ChIP-seq (seedling), motif, motif_CE, motif_DGF (seed coat)
- PUM5 (AT3G20250), pumilio 5: ChIP-seq (seedling), motif, motif_CE, motif_DGF (seed coat)
- RBL (AT3G21060), Noc2p family: ChIP-seq (seedling), motif, motif_CE, motif_DGF (seed coat)
- AT3G24190, Protein kinase superfamily protein: ChIP-seq (seedling), motif, motif_CE, motif_DGF (seed coat)
- SOS5 (AT3G46550), Fasciclin-like arabinogalactan family protein: ChIP-seq (seedling), motif, motif_CE, motif_DGF (seed coat)
- CRR2 (AT3G46790), Tetratricopeptide repeat (TPR)-like superfamily protein: ChIP-seq (seedling), motif, motif_CE, motif_DGF (seed coat)
- AT3G48820, Glycosyltransferase family 29 (sialyltransferase) family protein: ChIP-seq (seedling), motif, motif_CE, motif_DGF (seed coat)
- AT3G48830, tRNA nucleotidyltransferase/polyA polymerase family protein: ChIP-seq (seedling), motif, motif_CE, motif_DGF (seed coat)
- AT3G54804: ChIP-seq (seedling), motif, motif_CE, motif_DGF (seed coat)
- LETM1 (AT3G59820), LETM1-like protein: ChIP-seq (seedling), motif, motif_CE, motif_DGF (seed coat)
- AT3G60540, Preprotein translocase Sec, Sec61-beta subunit protein: ChIP-seq (seedling), motif, motif_CE, motif_DGF (seed coat)
- AT3G60690, SAUR-like auxin-responsive protein family: ChIP-seq (seedling), motif, motif_CE, motif_DGF (seed coat)
- LHCA2 (AT3G61470), photosystem I light harvesting complex protein: ChIP-seq (seedling), motif, motif_CE, motif_DGF (seed coat)
- AT3G66652, fip1 motif-containing protein: ChIP-seq (seedling), motif, motif_CE, motif_DGF (seed coat)
- GIF3 (AT4G00850), GRF1-interacting factor 3: ChIP-seq (seedling), motif, motif_CE, motif_DGF (seed coat)
- AT4G14270, polyadenylate-binding protein interacting protein: ChIP-seq (seedling), motif, motif_CE, motif_DGF (seed coat)
- AT4G21926, uncharacterized protein: ChIP-seq (seedling), motif, motif_CE, motif_DGF (seed coat)
- AT4G35850, Pentatricopeptide repeat (PPR) superfamily protein: ChIP-seq (seedling), motif, motif_CE, motif_DGF (seed coat)
- TPPH (AT4G39770), Haloacid dehalogenase-like hydrolase (HAD) superfamily protein: ChIP-seq (seedling), motif, motif_CE, motif_DGF (seed coat)
- AT4G39838, ncRNA: ChIP-seq (seedling), motif, motif_CE, motif_DGF (seed coat)
- AT5G01260, Carbohydrate-binding-like fold: ChIP-seq (seedling), motif, motif_CE, motif_DGF (seed coat)
- AIRP2 (AT5G01520), RING/U-box superfamily protein: ChIP-seq (seedling), motif, motif_CE, motif_DGF (seed coat)
- AT5G05200, Protein kinase superfamily protein: ChIP-seq (seedling), motif, motif_CE, motif_DGF (seed coat)
- AT5G05210, Surfeit locus protein 6: ChIP-seq (seedling), motif, motif_CE, motif_DGF (seed coat)
- XBAT33 (AT5G07270), uncharacterized protein: ChIP-seq (seedling), motif, motif_CE, motif_DGF (seed coat)
- AT5G13100, Gap junction beta-4 protein: ChIP-seq (seedling), motif, motif_CE, motif_DGF (seed coat)
- AT5G13240, transcription regulator: ChIP-seq (seedling), motif, motif_CE, motif_DGF (seed coat)
- AT5G13770, Pentatricopeptide repeat (PPR-like) superfamily protein: ChIP-seq (seedling), motif, motif_CE, motif_DGF (seed coat)
- AT5G14550, Core-2/I-branching beta-1,6-N-acetylglucosaminyltransferase family protein: ChIP-seq (seedling), motif, motif_CE, motif_DGF (seed coat)
- KIN2 (AT5G15970), stress-responsive protein (KIN2) / stress-induced protein (KIN2) / cold-responsive protein (COR6.6) / cold-regulated protein (COR6.6): ChIP-seq (seedling), motif, motif_CE, motif_DGF (seed coat)
- AT5G17190, B-cell receptor-associated-like protein: ChIP-seq (seedling), motif, motif_CE, motif_DGF (seed coat)
- RBCS3B (AT5G38410), Ribulose bisphosphate carboxylase (small chain) family protein: ChIP-seq (seedling), motif, motif_CE, motif_DGF (seed coat)
- AT5G47400, sphingomyelin phosphodiesterase: ChIP-seq (seedling), motif, motif_CE, motif_DGF (seed coat)
- AZG2 (AT5G50300), Xanthine/uracil permease family protein: ChIP-seq (seedling), motif, motif_CE, motif_DGF (seed coat)
- AT5G50360, von willebrand factor A domain protein: ChIP-seq (seedling), motif, motif_CE, motif_DGF (seed coat)
- AT5G52820, WD-40 repeat family protein / notchless protein: ChIP-seq (seedling), motif, motif_CE, motif_DGF (seed coat)
- AT5G61950, Ubiquitin carboxyl-terminal hydrolase-related protein: ChIP-seq (seedling), motif, motif_CE, motif_DGF (seed coat)
- AT5G63640, ENTH/VHS/GAT family protein: ChIP-seq (seedling), motif, motif_CE, motif_DGF (seed coat)
- GTE7 (AT5G65630), global transcription factor group E7: ChIP-seq (seedling), motif, motif_CE, motif_DGF (seed coat)
- AT1G01240, uncharacterized protein: ChIP-seq (seedling), motif, motif_CE, motif_DGF (seedling)
- ASG4 (AT1G01520), Homeodomain-like superfamily protein: ChIP-seq (seedling), motif, motif_CE, motif_DGF (seedling)
- AT1G07500, uncharacterized protein: ChIP-seq (seedling), motif, motif_CE, motif_DGF (seedling)
- ftsh10 (AT1G07510), FTSH protease 10: ChIP-seq (seedling), motif, motif_CE, motif_DGF (seedling)
- VPS41 (AT1G08190), vacuolar protein sorting 41: ChIP-seq (seedling), motif, motif_CE, motif_DGF (seedling)
- ERF1-2 (AT1G12920), eukaryotic release factor 1-2: ChIP-seq (seedling), motif, motif_CE, motif_DGF (seedling)
- AT1G14490, Putative AT-hook DNA-binding family protein: ChIP-seq (seedling), motif, motif_CE, motif_DGF (seedling)
- AT1G15320, seed dormancy control protein: ChIP-seq (seedling), motif, motif_CE, motif_DGF (seedling)
- CAT8 (AT1G17120), cationic amino acid transporter 8: ChIP-seq (seedling), motif, motif_CE, motif_DGF (seedling)
- AT1G19310, RING/U-box superfamily protein: ChIP-seq (seedling), motif, motif_CE, motif_DGF (seedling)
- AT1G19660, Wound-responsive family protein: ChIP-seq (seedling), motif, motif_CE, motif_DGF (seedling)
- AT1G20100, DNA ligase-like protein: ChIP-seq (seedling), motif, motif_CE, motif_DGF (seedling)
- AT1G21770, Acyl-CoA N-acyltransferases (NAT) superfamily protein: ChIP-seq (seedling), motif, motif_CE, motif_DGF (seedling)
- AT1G22600, Late embryogenesis abundant protein (LEA) family protein: ChIP-seq (seedling), motif, motif_CE, motif_DGF (seedling)
- AT1G24530, Transducin/WD40 repeat-like superfamily protein: ChIP-seq (seedling), motif, motif_CE, motif_DGF (seedling)
- AT1G28530, deneddylase: ChIP-seq (seedling), motif, motif_CE, motif_DGF (seedling)
- AT1G28540, uncharacterized protein: ChIP-seq (seedling), motif, motif_CE, motif_DGF (seedling)
- AT1G29060, Target SNARE coiled-coil domain protein: ChIP-seq (seedling), motif, motif_CE, motif_DGF (seedling)
- AT1G30290, Tetratricopeptide repeat (TPR)-like superfamily protein: ChIP-seq (seedling), motif, motif_CE, motif_DGF (seedling)
- AT1G33170, S-adenosyl-L-methionine-dependent methyltransferases superfamily protein: ChIP-seq (seedling), motif, motif_CE, motif_DGF (seedling)
- AT1G48120, serine/threonine-protein phosphatase 7 long form-like protein: ChIP-seq (seedling), motif, motif_CE, motif_DGF (seedling)
- PER1 (AT1G48130), 1-cysteine peroxiredoxin 1: ChIP-seq (seedling), motif, motif_CE, motif_DGF (seedling)
- AT1G55265, DUF538 family protein, putative (Protein of unknown function, DUF538): ChIP-seq (seedling), motif, motif_CE, motif_DGF (seedling)
- AT1G63420, O-glucosyltransferase-like protein (DUF821): ChIP-seq (seedling), motif, motif_CE, motif_DGF (seedling)
- AT1G65110, Ubiquitin carboxyl-terminal hydrolase-related protein: ChIP-seq (seedling), motif, motif_CE, motif_DGF (seedling)
- AT1G65200, Ubiquitin carboxyl-terminal hydrolase-related protein: ChIP-seq (seedling), motif, motif_CE, motif_DGF (seedling)
- AT1G67785, uncharacterized protein: ChIP-seq (seedling), motif, motif_CE, motif_DGF (seedling)
- AT1G67880, beta-1,4-N-acetylglucosaminyltransferase family protein: ChIP-seq (seedling), motif, motif_CE, motif_DGF (seedling)
- AT1G69480, EXS (ERD1/XPR1/SYG1) family protein: ChIP-seq (seedling), motif, motif_CE, motif_DGF (seedling)
- AT1G71080, RNA polymerase II transcription elongation factor: ChIP-seq (seedling), motif, motif_CE, motif_DGF (seedling)
- AT1G71090, Auxin efflux carrier family protein: ChIP-seq (seedling), motif, motif_CE, motif_DGF (seedling)
- AT1G73050, Glucose-methanol-choline (GMC) oxidoreductase family protein: ChIP-seq (seedling), motif, motif_CE, motif_DGF (seedling)
- LPA3 (AT1G73060), Low PSII Accumulation 3: ChIP-seq (seedling), motif, motif_CE, motif_DGF (seedling)
- AT1G75200, flavodoxin family protein / radical SAM domain-containing protein: ChIP-seq (seedling), motif, motif_CE, motif_DGF (seedling)
- AT1G75210, HAD-superfamily hydrolase, subfamily IG, 5'-nucleotidase: ChIP-seq (seedling), motif, motif_CE, motif_DGF (seedling)
- UBC16 (AT1G75440), ubiquitin-conjugating enzyme 16: ChIP-seq (seedling), motif, motif_CE, motif_DGF (seedling)
- AT1G78895, Reticulon family protein: ChIP-seq (seedling), motif, motif_CE, motif_DGF (seedling)
- AT2G15830, uncharacterized protein: ChIP-seq (seedling), motif, motif_CE, motif_DGF (seedling)
- TPPE (AT2G22190), Haloacid dehalogenase-like hydrolase (HAD) superfamily protein: ChIP-seq (seedling), motif, motif_CE, motif_DGF (seedling)
- MIPS2 (AT2G22240), myo-inositol-1-phosphate synthase 2: ChIP-seq (seedling), motif, motif_CE, motif_DGF (seedling)
- XLG1 (AT2G23460), extra-large G-protein 1: ChIP-seq (seedling), motif, motif_CE, motif_DGF (seedling)
- AT2G24360, Protein kinase superfamily protein: ChIP-seq (seedling), motif, motif_CE, motif_DGF (seedling)
- AT2G31010, Protein kinase superfamily protein: ChIP-seq (seedling), motif, motif_CE, motif_DGF (seedling)
- TFIIS (AT2G38560), transcript elongation factor IIS: ChIP-seq (seedling), motif, motif_CE, motif_DGF (seedling)
- AT2G43140, basic helix-loop-helix (bHLH) DNA-binding superfamily protein: ChIP-seq (seedling), motif, motif_CE, motif_DGF (seedling)
- AT2G45730, eukaryotic initiation factor 3 gamma subunit family protein: ChIP-seq (seedling), motif, motif_CE, motif_DGF (seedling)
- PEX11D (AT2G45740), peroxin 11D: ChIP-seq (seedling), motif, motif_CE, motif_DGF (seedling)
- SDR5 (AT2G47140), NAD(P)-binding Rossmann-fold superfamily protein: ChIP-seq (seedling), motif, motif_CE, motif_DGF (seedling)
- AT2G47390, Prolyl oligopeptidase family protein: ChIP-seq (seedling), motif, motif_CE, motif_DGF (seedling)
- ALG3 (AT2G47760), asparagine-linked glycosylation 3: ChIP-seq (seedling), motif, motif_CE, motif_DGF (seedling)
- TSPO (AT2G47770), TSPO(outer membrane tryptophan-rich sensory protein)-like protein: ChIP-seq (seedling), motif, motif_CE, motif_DGF (seedling)
- INVH (AT3G05820), invertase H: ChIP-seq (seedling), motif, motif_CE, motif_DGF (seedling)
- SCPL49 (AT3G10410), SERINE CARBOXYPEPTIDASE-LIKE 49: ChIP-seq (seedling), motif, motif_CE, motif_DGF (seedling)
- SPD1 (AT3G10420), P-loop containing nucleoside triphosphate hydrolases superfamily protein: ChIP-seq (seedling), motif, motif_CE, motif_DGF (seedling)
- AT3G12390, Nascent polypeptide-associated complex (NAC), alpha subunit family protein: ChIP-seq (seedling), motif, motif_CE, motif_DGF (seedling)
- AT3G13980, SKI/DACH domain protein: ChIP-seq (seedling), motif, motif_CE, motif_DGF (seedling)
- AAE13 (AT3G16170), AMP-dependent synthetase and ligase family protein: ChIP-seq (seedling), motif, motif_CE, motif_DGF (seedling)
- AT3G17580, SsrA-binding protein: ChIP-seq (seedling), motif, motif_CE, motif_DGF (seedling)
- WNK6 (AT3G18750), with no lysine (K) kinase 6: ChIP-seq (seedling), motif, motif_CE, motif_DGF (seedling)
- TRFL1 (AT3G46590), TRF-like 1: ChIP-seq (seedling), motif, motif_CE, motif_DGF (seedling)
- AT3G50790, esterase/lipase/thioesterase family protein: ChIP-seq (seedling), motif, motif_CE, motif_DGF (seedling)
- XERO1 (AT3G50980), dehydrin xero 1: ChIP-seq (seedling), motif, motif_CE, motif_DGF (seedling)
- AT3G52110, interferon-activable protein: ChIP-seq (seedling), motif, motif_CE, motif_DGF (seedling)
- Fes1B (AT3G53800): ChIP-seq (seedling), motif, motif_CE, motif_DGF (seedling)
- NTMC2T4 (AT3G61050), Calcium-dependent lipid-binding (CaLB domain) family protein: ChIP-seq (seedling), motif, motif_CE, motif_DGF (seedling)
- AT3G61680, alpha/beta-Hydrolases superfamily protein: ChIP-seq (seedling), motif, motif_CE, motif_DGF (seedling)
- ATERDJ3B (AT3G62600), DNAJ heat shock family protein: ChIP-seq (seedling), motif, motif_CE, motif_DGF (seedling)
- AT4G08230, glycine-rich protein: ChIP-seq (seedling), motif, motif_CE, motif_DGF (seedling)
- ISA3 (AT4G09020), isoamylase 3: ChIP-seq (seedling), motif, motif_CE, motif_DGF (seedling)
- MPK5 (AT4G11330), MAP kinase 5: ChIP-seq (seedling), motif, motif_CE, motif_DGF (seedling)
- ATOEP16-2 (AT4G16160), Mitochondrial import inner membrane translocase subunit Tim17/Tim22/Tim23 family protein: ChIP-seq (seedling), motif, motif_CE, motif_DGF (seedling)
- AK-HSDH II (AT4G19710), aspartate kinase-homoserine dehydrogenase ii: ChIP-seq (seedling), motif, motif_CE, motif_DGF (seedling)
- AT4G23050, PAS domain-containing protein tyrosine kinase family protein: ChIP-seq (seedling), motif, motif_CE, motif_DGF (seedling)
- HVA22D (AT4G24960), HVA22 homologue D: ChIP-seq (seedling), motif, motif_CE, motif_DGF (seedling)
- WIN2 (AT4G31750), HOPW1-1-interacting 2: ChIP-seq (seedling), motif, motif_CE, motif_DGF (seedling)
- AT4G33467, uncharacterized protein: ChIP-seq (seedling), motif, motif_CE, motif_DGF (seedling)
- AT4G34810, SAUR-like auxin-responsive protein family: ChIP-seq (seedling), motif, motif_CE, motif_DGF (seedling)
- AT4G37510, Ribonuclease III family protein: ChIP-seq (seedling), motif, motif_CE, motif_DGF (seedling)
- LHCB4.1 (AT5G01530), light harvesting complex photosystem II: ChIP-seq (seedling), motif, motif_CE, motif_DGF (seedling)
- FHL (AT5G02200), far-red-elongated hypocotyl1-like protein: ChIP-seq (seedling), motif, motif_CE, motif_DGF (seedling)
- SK13 (AT5G14640), shaggy-like kinase 13: ChIP-seq (seedling), motif, motif_CE, motif_DGF (seedling)
- AT5G15190, uncharacterized protein: ChIP-seq (seedling), motif, motif_CE, motif_DGF (seedling)
- AT5G16120, alpha/beta-Hydrolases superfamily protein: ChIP-seq (seedling), motif, motif_CE, motif_DGF (seedling)
- AT5G16140, Peptidyl-tRNA hydrolase family protein: ChIP-seq (seedling), motif, motif_CE, motif_DGF (seedling)
- YLMG2 (AT5G21920), YGGT family protein: ChIP-seq (seedling), motif, motif_CE, motif_DGF (seedling)
- AT5G24970, Protein kinase superfamily protein: ChIP-seq (seedling), motif, motif_CE, motif_DGF (seedling)
- AT5G24980, uncharacterized protein: ChIP-seq (seedling), motif, motif_CE, motif_DGF (seedling)
- AT5G40645, RPM1-interacting protein 4 (RIN4) family protein: ChIP-seq (seedling), motif, motif_CE, motif_DGF (seedling)
- SDH2-2 (AT5G40650), succinate dehydrogenase 2-2: ChIP-seq (seedling), motif, motif_CE, motif_DGF (seedling)
- DFR (AT5G42800), dihydroflavonol 4-reductase: ChIP-seq (seedling), motif, motif_CE, motif_DGF (seedling)
- PnsB5 (AT5G43750), NAD(P)H dehydrogenase 18: ChIP-seq (seedling), motif, motif_CE, motif_DGF (seedling)
- AT5G49435, tRNA-His: ChIP-seq (seedling), motif, motif_CE, motif_DGF (seedling)
- I-2 (AT5G52200), phosphoprotein phosphatase inhibitor: ChIP-seq (seedling), motif, motif_CE, motif_DGF (seedling)
- GB1 (AT5G52210), GTP-binding protein 1: ChIP-seq (seedling), motif, motif_CE, motif_DGF (seedling)
- SCL8 (AT5G52510), SCARECROW-like 8: ChIP-seq (seedling), motif, motif_CE, motif_DGF (seedling)
- CRF3 (AT5G53290), cytokinin response factor 3: ChIP-seq (seedling), motif, motif_CE, motif_DGF (seedling)
- AGD5 (AT5G54310), ARF-GAP domain 5: ChIP-seq (seedling), motif, motif_CE, motif_DGF (seedling)
- AT5G57610, kinase superfamily with octicosapeptide/Phox/Bem1p domain-containing protein: ChIP-seq (seedling), motif, motif_CE, motif_DGF (seedling)
- TIL (AT5G58070), temperature-induced lipocalin: ChIP-seq (seedling), motif, motif_CE, motif_DGF (seedling)
- ABCF1 (AT5G60790), ABC transporter family protein: ChIP-seq (seedling), motif, motif_CE, motif_DGF (seedling)
- NAC102 (AT5G63790), NAC domain containing protein 102: ChIP-seq (seedling), motif, motif_CE, motif_DGF (seedling)
- AT5G64170, dentin sialophosphoprotein-like protein: ChIP-seq (seedling), motif, motif_CE, motif_DGF (seedling)
- AT5G64180, tropomyosin: ChIP-seq (seedling), motif, motif_CE, motif_DGF (seedling)
- MAN7 (AT5G66460), Glycosyl hydrolase superfamily protein: ChIP-seq (seedling), motif, motif_CE, motif_DGF (seedling)
- AT5G67220, FMN-linked oxidoreductases superfamily protein: ChIP-seq (seedling), motif, motif_CE, motif_DGF (seedling)
- IRX14-L (AT5G67230), Nucleotide-diphospho-sugar transferases superfamily protein: ChIP-seq (seedling), motif, motif_CE, motif_DGF (seedling)
- AT1G14120, 2-oxoglutarate (2OG) and Fe(II)-dependent oxygenase superfamily protein: ChIP-seq (seedling), motif, motif_DGF (root non hair)
- TRZ1 (AT1G74700), tRNAse Z1: ChIP-seq (seedling), motif, motif_DGF (root non hair)
- AT1G75560, zinc knuckle (CCHC-type) family protein: ChIP-seq (seedling), motif, motif_DGF (root non hair)
- DAU2 (AT5G39650), transmembrane protein, putative (DUF679): ChIP-seq (seedling), motif, motif_DGF (root)
- AT1G16650, S-adenosyl-L-methionine-dependent methyltransferases superfamily protein: ChIP-seq (seedling), motif, motif_DGF (seed coat)
- AT1G20490, AMP-dependent synthetase and ligase family protein: ChIP-seq (seedling), motif, motif_DGF (seed coat)
- MPK18 (AT1G53510), mitogen-activated protein kinase 18: ChIP-seq (seedling), motif, motif_DGF (seed coat)
- ARL2 (AT1G59980), ARG1-like 2: ChIP-seq (seedling), motif, motif_DGF (seed coat)
- AT1G70950, TPX2 (targeting protein for Xklp2) protein family: ChIP-seq (seedling), motif, motif_DGF (seed coat)
- ALIS5 (AT1G79450), ALA-interacting subunit 5: ChIP-seq (seedling), motif, motif_DGF (seed coat)
- AT2G05160, CCCH-type zinc fingerfamily protein with RNA-binding domain-containing protein: ChIP-seq (seedling), motif, motif_DGF (seed coat)
- AT2G26511: ChIP-seq (seedling), motif, motif_DGF (seed coat)
- AT2G32020, Acyl-CoA N-acyltransferases (NAT) superfamily protein: ChIP-seq (seedling), motif, motif_DGF (seed coat)
- AT2G46290, Transducin/WD40 repeat-like superfamily protein: ChIP-seq (seedling), motif, motif_DGF (seed coat)
- AT2G46300, Late embryogenesis abundant (LEA) hydroxyproline-rich glycoprotein family: ChIP-seq (seedling), motif, motif_DGF (seed coat)
- AT2G47780, Rubber elongation factor protein (REF): ChIP-seq (seedling), motif, motif_DGF (seed coat)
- AT3G05130, paramyosin-like protein: ChIP-seq (seedling), motif, motif_DGF (seed coat)
- PRA8 (AT3G13720), PRA1 (Prenylated rab acceptor) family protein: ChIP-seq (seedling), motif, motif_DGF (seed coat)
- AT3G22100, basic helix-loop-helix (bHLH) DNA-binding superfamily protein: ChIP-seq (seedling), motif, motif_DGF (seed coat)
- AT3G44160, Outer membrane OMP85 family protein: ChIP-seq (seedling), motif, motif_DGF (seed coat)
- NodGS (AT3G53180), nodulin/glutamine synthase-like protein: ChIP-seq (seedling), motif, motif_DGF (seed coat)
- AT3G55140, Pectin lyase-like superfamily protein: ChIP-seq (seedling), motif, motif_DGF (seed coat)
- AT3G57460, catalytic/ metal ion binding / metalloendopeptidase/ zinc ion binding protein: ChIP-seq (seedling), motif, motif_DGF (seed coat)
- AT3G61260, Remorin family protein: ChIP-seq (seedling), motif, motif_DGF (seed coat)
- AT3G61420, BSD domain (BTF2-like transcription factors, Synapse-associated proteins and DOS2-like proteins): ChIP-seq (seedling), motif, motif_DGF (seed coat)
- AT4G02110, transcription coactivator: ChIP-seq (seedling), motif, motif_DGF (seed coat)
- PUX4 (AT4G04210), plant UBX domain containing protein 4: ChIP-seq (seedling), motif, motif_DGF (seed coat)
- RABA1d (AT4G18800), RAB GTPase homolog A1D: ChIP-seq (seedling), motif, motif_DGF (seed coat)
- AT4G23910, uncharacterized protein: ChIP-seq (seedling), motif, motif_DGF (seed coat)
- CBF2 (AT4G25470), C-repeat/DRE binding factor 2: ChIP-seq (seedling), motif, motif_DGF (seed coat)
- AT4G30620, Putative BCR, YbaB family COG0718: ChIP-seq (seedling), motif, motif_DGF (seed coat)
- AT4G32050, neurochondrin family protein: ChIP-seq (seedling), motif, motif_DGF (seed coat)
- NTL9 (AT4G35580), NAC transcription factor-like 9: ChIP-seq (seedling), motif, motif_DGF (seed coat)
- AT4G37220, Cold acclimation protein WCOR413 family: ChIP-seq (seedling), motif, motif_DGF (seed coat)
- AT4G38950, ATP binding microtubule motor family protein: ChIP-seq (seedling), motif, motif_DGF (seed coat)
- MTHSC70-2 (AT5G09590), mitochondrial HSO70 2: ChIP-seq (seedling), motif, motif_DGF (seed coat)
- AT5G18920, Cox19-like CHCH family protein: ChIP-seq (seedling), motif, motif_DGF (seed coat)
- mtACP3 (AT5G47630), mitochondrial acyl carrier protein 3: ChIP-seq (seedling), motif, motif_DGF (seed coat)
- AT5G50230, Transducin/WD40 repeat-like superfamily protein: ChIP-seq (seedling), motif, motif_DGF (seed coat)
- PDC2 (AT5G54960), pyruvate decarboxylase-2: ChIP-seq (seedling), motif, motif_DGF (seed coat)
- AT5G54970, uncharacterized protein: ChIP-seq (seedling), motif, motif_DGF (seed coat)
- AT5G55640, Na-translocating NADH-quinone reductase subunit A: ChIP-seq (seedling), motif, motif_DGF (seed coat)
- UGT76E1 (AT5G59580), UDP-glucosyl transferase 76E1: ChIP-seq (seedling), motif, motif_DGF (seed coat)
- AT5G66780, late embryogenesis abundant protein: ChIP-seq (seedling), motif, motif_DGF (seed coat)
- AT1G01830, ARM repeat superfamily protein: ChIP-seq (seedling), motif, motif_DGF (seedling)
- AT1G19650, Sec14p-like phosphatidylinositol transfer family protein: ChIP-seq (seedling), motif, motif_DGF (seedling)
- ZYP1a (AT1G22260), Myosin heavy chain-related protein: ChIP-seq (seedling), motif, motif_DGF (seedling)
- AT1G22270, Trm112p-like protein: ChIP-seq (seedling), motif, motif_DGF (seedling)
- UGT85A5 (AT1G22370), UDP-glucosyl transferase 85A5: ChIP-seq (seedling), motif, motif_DGF (seedling)
- AT1G50110, D-aminoacid aminotransferase-like PLP-dependent enzymes superfamily protein: ChIP-seq (seedling), motif, motif_DGF (seedling)
- RPT1A (AT1G53750), regulatory particle triple-A 1A: ChIP-seq (seedling), motif, motif_DGF (seedling)
- APPR6 (AT1G77360), Tetratricopeptide repeat (TPR)-like superfamily protein: ChIP-seq (seedling), motif, motif_DGF (seedling)
- AXS1 (AT2G27860), UDP-D-apiose/UDP-D-xylose synthase 1: ChIP-seq (seedling), motif, motif_DGF (seedling)
- AT2G41312, ncRNA: ChIP-seq (seedling), motif, motif_DGF (seedling)
- MCC1 (AT3G02980), MEIOTIC CONTROL OF CROSSOVERS1: ChIP-seq (seedling), motif, motif_DGF (seedling)
- AT3G04210, Disease resistance protein (TIR-NBS class): ChIP-seq (seedling), motif, motif_DGF (seedling)
- scpl16 (AT3G12220), serine carboxypeptidase-like 16: ChIP-seq (seedling), motif, motif_DGF (seedling)
- AT3G12502, ncRNA: ChIP-seq (seedling), motif, motif_DGF (seedling)
- AT3G14870, hypothetical protein (DUF641): ChIP-seq (seedling), motif, motif_DGF (seedling)
- PARC6 (AT3G19180), plastid division protein: ChIP-seq (seedling), motif, motif_DGF (seedling)
- KINESIN-12B (AT3G23670), phragmoplast-associated kinesin-related protein: ChIP-seq (seedling), motif, motif_DGF (seedling)
- AT3G47540, Chitinase family protein: ChIP-seq (seedling), motif, motif_DGF (seedling)
- AT3G54440, glycoside hydrolase family 2 protein: ChIP-seq (seedling), motif, motif_DGF (seedling)
- FBL17 (AT3G54650), RNI-like superfamily protein: ChIP-seq (seedling), motif, motif_DGF (seedling)
- AT3G57470, Insulinase (Peptidase family M16) family protein: ChIP-seq (seedling), motif, motif_DGF (seedling)
- PRN (AT3G59220), pirin: ChIP-seq (seedling), motif, motif_DGF (seedling)
- NAC069 (AT4G01550), NAC domain containing protein 69: ChIP-seq (seedling), motif, motif_DGF (seedling)
- AT4G12005, uncharacterized protein: ChIP-seq (seedling), motif, motif_DGF (seedling)
- ATK1 (AT4G21270), kinesin 1: ChIP-seq (seedling), motif, motif_DGF (seedling)
- PSBQA (AT4G21280), photosystem II subunit QA: ChIP-seq (seedling), motif, motif_DGF (seedling)
- MSRB2 (AT4G21860), methionine sulfoxide reductase B 2: ChIP-seq (seedling), motif, motif_DGF (seedling)
- AT4G21865, uncharacterized protein: ChIP-seq (seedling), motif, motif_DGF (seedling)
- AT4G27530, uncharacterized protein: ChIP-seq (seedling), motif, motif_DGF (seedling)
- UNE18 (AT5G02100), Oxysterol-binding family protein: ChIP-seq (seedling), motif, motif_DGF (seedling)
- AT5G02570, Histone superfamily protein: ChIP-seq (seedling), motif, motif_DGF (seedling)
- CXE18 (AT5G23530), carboxyesterase 18: ChIP-seq (seedling), motif, motif_DGF (seedling)
- AT5G23830, MD-2-related lipid recognition domain-containing protein: ChIP-seq (seedling), motif, motif_DGF (seedling)
- CLPC1 (AT5G50920), CLPC homologue 1: ChIP-seq (seedling), motif, motif_DGF (seedling)
- UF3GT (AT5G54060), UDP-glucose:flavonoid 3-o-glucosyltransferase: ChIP-seq (seedling), motif, motif_DGF (seedling)
- AT5G54062, egg cell-secreted-like protein: ChIP-seq (seedling), motif, motif_DGF (seedling)
- NHX3 (AT5G55470), Na+/H+ (sodium hydrogen) exchanger 3: ChIP-seq (seedling), motif, motif_DGF (seedling)
- DDB2 (AT5G58760), damaged DNA binding 2: ChIP-seq (seedling), motif, motif_DGF (seedling)

Regulon: PIF4 regulon
Regulator gene: AT2G43010, phytochrome interacting factor 4
